Organism: Homo sapiens

Receptors in cell-cell communication lists:
1. xxx: listed by Kirouac 2010

Ligand: matrix metalloproteinase 11 (MMP11)